IFNA7: innate immunity interactions
Curated in InnateDB. Organism: Homo sapiens.

CREBBP interacts with IFNA7 (physical association; IFNA7 dna). chromatin immunoprecipitation assays, fibrosarcoma cell line, PMID 19349300
EP300 interacts with IFNA7 (physical association; IFNA7 dna). chromatin immunoprecipitation assays, fibrosarcoma cell line, PMID 19349300
IRF3 interacts with IFNA7 (physical association; IFNA7 dna). chromatin immunoprecipitation assays, fibrosarcoma cell line, PMID 19349300
IRF7 interacts with IFNA7 (transcriptional regulation; IFNA7 dna). chromatin immunoprecipitation assays, fibrosarcoma cell line, PMID 19349300